Curated chemical-gene interactions, Comparative Toxicogenomics Database
Organism: organism not stated

Interactions in context:
- the compound binds to and results in decreased activity of ASIC1 protein (PMID 21307247)

Compound: Spider Venoms (MeSH D013111)
